EC 2.7.1.204: protein-N(pi)-phosphohistidine--D-galactose phosphotransferase

Reaction catalysed:
- N(pros)-phospho-L-histidyl-[protein] + D-galactose(out) = D-galactose 6-phosphate(in) + L-histidyl-[protein]
Other names: D-galactose PTS permease
Comments:
- This enzyme is a component (known as enzyme II) of a phosphoenolpyruvate (PEP)-dependent, sugar transporting phosphotransferase system (PTS).
- The system, which is found only in prokaryotes, simultaneously transports its substrate from the periplasm or extracellular space into the cytoplasm and phosphorylates it.
- The phosphate donor, which is shared among the different systems, is a phospho-carrier protein of low molecular mass that has been phosphorylated by EC 2.7.3.9.
- Enzyme II, on the other hand, is specific for a particular substrate, although in some cases alternative substrates can be transported with lower efficiency.
- The reaction involves a successive transfer of the phosphate group to several amino acids within the enzyme before the final transfer to the substrate.
- Formerly EC 2.7.1.69.
Class: Transferases (EC 2.-.-.-) > Transferring phosphorus-containing groups (EC 2.7.-.-) > Phosphotransferases with an alcohol group as acceptor (EC 2.7.1.-)
Rhea reactions: N(pros)-phospho-L-histidyl-[protein] + D-galactose(out) = D-galactose 6-phosphate(in) + L-histidyl-[protein] (RHEA:49260)

Swiss-Prot proteins (1 in 1 organisms):
- Lactococcus lactis subsp. cremoris (strain MG1363): ptcB (A2RIE6)
